# Familial infantile myoclonic epilepsy
KEGG disease H02212
Category: Nervous system disease

Familial infantile myoclonic epilepsy (FIME) is a rare autosomal recessive idiopathic epilepsy. Idiopathic epilepsies are a group of disorders characterized by recurrent seizures in the absence of detectable brain lesions or metabolic abnormalities. Recently, mutations in TBC1D24, an ARF6-interacting protein, have been described as the cause of FIME. The main recognized function of ARF6 in the nervous system is the regulation of dendritic branching, spine formation, and axonal extension.

Genes
TBC1D24 (TBC1 domain family member 24)

Classification
Human diseases in ICD-11 classification > 08 Diseases of the nervous system > Epilepsy or seizures > 8A61  Genetic or presumed genetic syndromes primarily expressed as epilepsy

Cross-references
ICD-11: 8A61.1Y
MeSH: D004831
OMIM: 605021

References
Afawi Z et al. TBC1D24 mutation associated with focal epilepsy, cognitive impairment and a distinctive cerebro-cerebellar malformation. Epilepsy Res 105:240-4 (2013) doi:10.1016/j.eplepsyres.2013.02.005
Falace A et al. TBC1D24, an ARF6-interacting protein, is mutated in familial infantile myoclonic epilepsy. Am J Hum Genet 87:365-70 (2010) doi:10.1016/j.ajhg.2010.07.020
